Pathway figure: Mechanism for Forkhead box Q1 (FOXQ1) induced angiogenesis and macrophage infiltration in colorectal cancer (CRC) tumorigenesis
Paper: Forkhead Box Q1 Is Critical to Angiogenesis and Macrophage Recruitment of Colorectal Cancer. Hui Tang, et al. Front Oncol. 2020;10:564298. PMC7734287, F8
Candidate Homo sapiens genes, from OCR of the figure and alias matching: EGF, PLAUR, FOXQ1, HBEGF, ANGPTL4, ANGPT2, ANGPT1, TEC, TWIST1, CCL2

Caption: Potential mechanism for Forkhead box Q1 (FOXQ1) induced angiogenesis and macrophage infiltration in colorectal cancer (CRC) tumorigenesis. We speculate that FOXQ1 can promote the migration of endothelial cell in tumor microenvironment (TME), improve microvessel morphogenesis, as well as strengthen intercellular interactions between tumor and epithelial cells mainly through activation of EGF/PDGF pathway. We also propose that FOXQ1 can promote macrophage infiltration in TME by activating the Twist1/CCL2 axis. Thus, the combined mechanisms of FOXQ1 described in this study support a dual role of FOXQ1 in promoting CRC tumorigenesis.
